Organism: Homo sapiens
Source: miRTarBase
Content: experimentally tested microRNA to target interactions; genes are those of the organism named

Repressed targets with strong evidence (2):
- MAF (MAF bZIP transcription factor): Luciferase reporter assay, qRT-PCR, Other (site UGCAGAACUGGAUUUUCUGUAAC, UGCAGAACUGGAUUUUAGCUAAC); PMID 20080955
- NFKBIA (NFKB inhibitor alpha): Luciferase reporter assay, Western blot, Other (site GACUGACCCCAGUGGUAUCCUGUGACAU, GUUUGUGUUACCCUCCUGUAAAU); PMID 20081837

microRNA: kshv-miR-K12-1-5p
